EC 2.3.1.12: dihydrolipoyllysine-residue acetyltransferase (BRENDA) (part 3 of 3)
Reaction: acetyl-CoA + enzyme N6-(dihydrolipoyl)lysine = CoA + enzyme N6-(S-acetyldihydrolipoyl)lysine

Protein in Syntrophotalea carbinolica: studied in [Oppermann 1991]
Natural substrates and products in Syntrophotalea carbinolica: dihydrolipoamide + acetyl-CoA -> S-acetyldihydrolipoamide + CoA [Oppermann 1991]; protein bound acetyldihydrolipoyl moiety + CoA [Oppermann 1991]
KM in Syntrophotalea carbinolica: 2.2 mM for dihydrolipoamide [Oppermann 1991]
Specific activity in Syntrophotalea carbinolica: 509 µmol/min/mg [Oppermann 1991]
Subunits in Syntrophotalea carbinolica: polymer (x * 60000, SDS-PAGE) [Oppermann 1991]; polymer (24 * 60000, SDS-PAGE) [Oppermann 1991]
Molecular weight in Syntrophotalea carbinolica: 60000 Da (x * 60000, SDS-PAGE) [Oppermann 1991]; 60000 Da (24 * 60000, SDS-PAGE) [Oppermann 1991]; 500000 Da (gel filtration) [Oppermann 1991]; 500000 Da (above, gel filtration) [Oppermann 1991]
pH optimum in Syntrophotalea carbinolica: reactivity depending on buffer system [Oppermann 1991]; 6.7 [Oppermann 1991]
Stability in Syntrophotalea carbinolica: sensitive to proteolysis [Oppermann 1991]
Purification in Syntrophotalea carbinolica: homogeneity [Oppermann 1991]
Renaturation in Syntrophotalea carbinolica: reconstitution of pyruvate dehydrogenase complex [Oppermann 1991]

Protein in Saccharomyces cerevisiae: studied in [Kresze 1981, Niu 1988]; A6ZS09 [Easlon 2007]
Natural substrates and products in Saccharomyces cerevisiae: dihydrolipoamide + acetyl-CoA -> S-acetyldihydrolipoamide + CoA [Kresze 1981, Niu 1988]; Lat1 is a limiting longevity factor in nondividing cells. Overexpressing Lat1 extends cell survival during prolonged culture at stationary phase. Studies suggest that Lat1 overexpression extends life span by increasing metabolic fitness of the cell [Easlon 2007]
Post-translational modification in Saccharomyces cerevisiae: lipoprotein (1 lipoyl domain) [Niu 1988]
Variants in Saccharomyces cerevisiae: deleting the LAT1 gene abolishes life span extension induced by calorie restriction. Overexpressing Lat1 extends life span, and this life span extension is not further increased by calorie restriction. Similar to calorie restriction, life span extension by Lat1 overexpression largely requires mitochondrial respiration. Lat1 overexpression does not require the Sir2 family to extend life span, suggesting that Lat1 mediates a branch of the calorie restriction pathway that functions in parallel to the Sir2 family [Easlon 2007]
Subunits in Saccharomyces cerevisiae: polymer (x * 48546, calculation from nucleotide sequence) [Niu 1988]
Molecular weight in Saccharomyces cerevisiae: 48546 Da (x * 48546, calculation from nucleotide sequence) [Niu 1988]
Application in Saccharomyces cerevisiae: molecular biology (dihydrolipoamide acetyltransferase is shown to be a metabolic longevity factor and is required for calorie restriction-mediated life span extension) [Easlon 2007]
Names used in Saccharomyces cerevisiae: dihydrolipoamide acetyltransferase (E2 component of the mitochondrial pyruvate dehydrogenase complex) [Easlon 2007]; dihydrolipoyl transacetylase [Easlon 2007]; Lat1 [Easlon 2007]; pyruvate dehydrogenase complex dihydrolipoamide acetyltransferase component [Easlon 2007]

Protein in Mammalia: studied in [Reed 1987, Yeaman 1986]
Natural substrates and products in Mammalia: dihydrolipoamide + acetyl-CoA -> S-acetyldihydrolipoamide + CoA [Reed 1987, Yeaman 1986]
Localisation in Mammalia: mitochondrion (pyruvate dehydrogenase complex bound to inner mitochondrial membrane) [Yeaman 1986]
Post-translational modification in Mammalia: lipoprotein (1 lipoyl domain) [Reed 1987]; lipoprotein [Yeaman 1986]
Subunits in Mammalia: polymer (60 * 52000) [Reed 1987]; polymer (stoichiometry of pyruvate dehydrogenase complexes) [Reed 1987, Yeaman 1986]
Molecular weight in Mammalia: 52000 Da (60 * 52000) [Reed 1987]; 3100000 Da [Reed 1987]

Protein in Zea mays: Q9SWR9 (maize) [Thelen 1999]
Natural substrates and products in Zea mays: dihydrolipoamide + acetyl-CoA -> S-acetyldihydrolipoamide + CoA [Thelen 1999]
Specific activity in Zea mays: 191 µmol/min/mg [Thelen 1999]
Localisation in Zea mays: mitochondrion [Thelen 1999]
Source tissue in Zea mays: seedling [Thelen 1999]
Post-translational modification in Zea mays: lipoprotein (1 lipoyl domain) [Thelen 1999]
Molecular weight in Zea mays: 46930 Da (calculation from nucleotide sequence) [Thelen 1999]; 52000-53000 Da (SDS-PAGE) [Thelen 1999]; 2700000 Da (gel filtration) [Thelen 1999]

Protein in Mycoplasma hyopneumoniae: pdhC (Q93T73) (lipoyl domain of strain 232; strains J, Beaufor, 232, Sue, YZ, and C1735/2, single copy gene pdhC, organized in the pdhCD operon) [Matic 2003]
Subunits in Mycoplasma hyopneumoniae: x * 33100, about, E2, sequence calculation [Matic 2003]
Molecular weight in Mycoplasma hyopneumoniae: 33100 Da (x * 33100, about, E2, sequence calculation) [Matic 2003]
Cloning in Mycoplasma hyopneumoniae: gene pdhC, organized in the pdhCD operon, physical map, DNA and amino acid sequence determination and analysis, expression as His6-tagged enzyme in Escherichia coli [Matic 2003]
Purification in Mycoplasma hyopneumoniae: recombinant His-tagged enzyme from Escherichia coli by nickel affinity chromatography [Matic 2003]
Names used in Mycoplasma hyopneumoniae: dihydrolipoyl acetyltransferase [Matic 2003]; E2 [Matic 2003]; the enzyme is a subunit of the pyruvate dehydrogenase multienzyme complex [Matic 2003]

Protein in Neisseria meningitidis: studied in [Ala' Aldeen 1996]
Natural substrates and products in Neisseria meningitidis: dihydrolipoamide + acetyl-CoA -> S-acetyldihydrolipoamide + CoA [Ala' Aldeen 1996]
Specific activity in Neisseria meningitidis: 58.2 µmol/min/mg [Ala' Aldeen 1996]
Localisation in Neisseria meningitidis: outer membrane [Ala' Aldeen 1996]
Post-translational modification in Neisseria meningitidis: lipoprotein (2 lipoyl domains per polypeptide chain) [Ala' Aldeen 1996]
Molecular weight in Neisseria meningitidis: molecular weight of proteolytic fragments [Ala' Aldeen 1996]; 70000 Da (SDS-PAGE) [Ala' Aldeen 1996]

Protein in Salmonella enterica subsp. enterica serovar Typhimurium: studied in [Seckler 1982]
Natural substrates and products in Salmonella enterica subsp. enterica serovar Typhimurium: dihydrolipoamide + acetyl-CoA -> S-acetyldihydrolipoamide + CoA [Seckler 1982]
Molecular weight in Salmonella enterica subsp. enterica serovar Typhimurium: 87000 Da (SDS-PAGE) [Seckler 1982]
Purification in Salmonella enterica subsp. enterica serovar Typhimurium: E2-E3 subcomplex of pyruvate dehydrogenase, i.e. dihydrolipoamide acetyltransferase and dehydrogenase [Seckler 1982]
Renaturation in Salmonella enterica subsp. enterica serovar Typhimurium: reconstitution of pyruvate dehydrogenase complex with components from Escherichia coli and Salmonella typhimurium [Seckler 1982]

Protein in Bacillus subtilis: studied in [Visser 1980, Lowe 1985]
Natural substrates and products in Bacillus subtilis: dihydrolipoamide + acetyl-CoA -> S-acetyldihydrolipoamide + CoA [Visser 1980, Lowe 1985]
Molecular weight in Bacillus subtilis: 58000-59000 Da (SDS-PAGE) [Visser 1980]; molecular weight of proteolytic fragments [Lowe 1985]
Purification in Bacillus subtilis: pyruvate dehydrogenase complex, composed of EC 1.2.4.1, EC 1.8.1.4, EC 2.3.1.12 [Visser 1980]

Protein in Solanum tuberosum: potato [Millar 1999]
Natural substrates and products in Solanum tuberosum: dihydrolipoamide + acetyl-CoA -> S-acetyldihydrolipoamide + CoA [Millar 1999]
Subunits in Solanum tuberosum: treatment with NaCl results in 2 fractions with E2 activity, MW 55000 and MW 78000, SDS-PAGE, gel filtration [Millar 1999]; polymer (stoichiometry of pyruvate dehydrogenase complexes) [Millar 1999]
Molecular weight in Solanum tuberosum: molecular weight of proteolytic fragments [Millar 1999]

Protein in Mus musculus: cell lines BML1-ME, NIH3T3, PA317 and PE 501 [Wang 2002]
Natural substrates and products in Mus musculus: dihydrolipoamide + acetyl-CoA -> S-acetyldihydrolipoamide + CoA [Wang 2002]
Molecular weight in Mus musculus: 58890 Da (calculation from nucleotide sequence) [Wang 2002]; 59000 Da (SDS-PAGE) [Wang 2002]
Cloning in Mus musculus: knock-out mutants [Wang 2002]

Protein in Columba sp.: pigeon [Furuta 1982]
Natural substrates and products in Columba sp.: dihydrolipoamide + acetyl-CoA -> S-acetyldihydrolipoamide + CoA [Furuta 1982]
Source tissue in Columba sp.: muscle [Furuta 1982]
Purification in Columba sp.: purification from pyruvate dehydrogenase complex, composed of EC 1.2.4.1, EC 1.8.1.4, EC 2.3.1.12 [Furuta 1982]

Protein in Brassica oleracea: broccoli [Randall 1982]
Natural substrates and products in Brassica oleracea: dihydrolipoamide + acetyl-CoA -> S-acetyldihydrolipoamide + CoA [Randall 1982]
Localisation in Brassica oleracea: mitochondrion [Randall 1982]
Purification in Brassica oleracea: pyruvate dehydrogenase complex, composed of EC 1.2.4.1, EC 1.8.1.4, EC 2.3.1.12 [Randall 1982]

Protein in Brassica oleracea var. botrytis: cauliflower [Randall 1982]
Natural substrates and products in Brassica oleracea var. botrytis: dihydrolipoamide + acetyl-CoA -> S-acetyldihydrolipoamide + CoA [Randall 1982]
Localisation in Brassica oleracea var. botrytis: mitochondrion [Randall 1982]
Purification in Brassica oleracea var. botrytis: pyruvate dehydrogenase complex, composed of EC 1.2.4.1, EC 1.8.1.4, EC 2.3.1.12 [Randall 1982]

Protein in Neurospora crassa: studied in [Harding 1982]
Natural substrates and products in Neurospora crassa: dihydrolipoamide + acetyl-CoA -> S-acetyldihydrolipoamide + CoA [Harding 1982]
Source tissue in Neurospora crassa: mycelium [Harding 1982]
Purification in Neurospora crassa: pyruvate dehydrogenase complex, composed of EC 1.2.4.1, EC 1.8.1.4, EC 2.3.1.12 [Harding 1982]

Protein in Hansenula miso: studied in [Harada 1982]
Natural substrates and products in Hansenula miso: dihydrolipoamide + acetyl-CoA -> S-acetyldihydrolipoamide + CoA [Harada 1982]
Purification in Hansenula miso: purification of pyruvate dehydrogenase complex, composed of EC 1.2.4.1, EC 1.8.1.4, EC 2.3.1.12 [Harada 1982]

Protein in Rhodospirillum rubrum: studied in [Luderitz 1977]
Natural substrates and products in Rhodospirillum rubrum: dihydrolipoamide + acetyl-CoA -> S-acetyldihydrolipoamide + CoA [Luderitz 1977]
Purification in Rhodospirillum rubrum: pyruvate dehydrogenase complex, composed of EC 1.2.4.1, EC 1.8.1.4. EC 2.3.1.12 [Luderitz 1977]

Protein in Chlorella sp. MM3: studied in [Subashchandrabose 2017]
Function in Chlorella sp. MM3: physiological function (strain MM3 can grow on up to 250 microM pyrene in culture medium. With an initial cell density of 30000000 cells/ml, nearly 70% of 50 microM pyrene is degraded after 7 days of incubation, accompanied by distinct accumulation of dihydrolipoamide acetyltransferase) [Subashchandrabose 2017]
Application in Chlorella sp. MM3: degradation (strain MM3 can grow on up to 250 microM pyrene in culture medium. With an initial cell density of 30000000 cells/ml, nearly 70% of 50 microM pyrene is degraded after 7 days of incubation. Nearly 20% increase in degradation of pyrene is observed with the use of 0.005% Tween 80. Dihydrolipoamide acetyltransferase accumulates during microalgal degradation of pyrene. The microalgal cells immobilized in calcium alginate completely degrade 50 microM of pyrene within 10 days in nonsterile soil slurry treated with 0.005% Tween 80) [Subashchandrabose 2017]

References:
[Reed 1987] Reed, L.J.; Yeaman, S.J. Pyruvate dehydrogenase (1987), The Enzymes, 3rd Ed. (Boyer, P. D. , ed. ), 18, 77-95.
[Yeaman 1986] Yeaman, S.J. The mammalian 2-oxoacid dehydrogenases: a complex family (1986), Trends Biochem. Sci., 11, 293-296.
[Seckler 1982] Seckler, R.; Binder, R.; Bisswanger, H. Purification and properties of the pyruvate dehydrogenase complex from Salmonella typhimurium and formation of hybrids with the enzyme complex from Escherichia coli (1982), Biochim. Biophys. Acta, 705, 210-217.
[Harada 1982] Harada, T.; Hirabayashi, T. Pyruvate dehydrogenase complex from Hansenula (1982), Methods Enzymol., 89, 420-423.
[Furuta 1982] Furuta, S.; Hashimoto, T. Pyruvate dehydrogenase complex from pigeon breast muscle (1982), Methods Enzymol., 89, 414-420.
[Randall 1982] Randall, D.D. Pyruvate dehydrogenase complex from broccoli and cauliflower (1982), Methods Enzymol., 89, 408-414.
[Harding 1982] Harding, R.W.; Caroline, D.F.; Wagner, R.P. Pyruvate dehydrogenase complex from Neurospora (1982), Methods Enzymol., 89, 386-391.
[Kresze 1981] Kresze, G.B.; Ronft, H. Pyruvate dehydrogenase complex from bakers yeast. 2. Molecular structure, dissociation, and implications for the origin of mitochondria (1981), Eur. J. Biochem., 119, 581-587.
[Visser 1980] Visser, J.; Kester, H.; Huigen, A. Purification and some properties of the pyruvate dehydrogenase complex of Bacillus subtilis (1980), FEMS Microbiol. Lett., 9, 227-232.
[Oppermann 1991] Oppermann, F.B.; Schmidt, B.; Steinbuchel, A. Purification and characterization of acetoin:2,6-dichlorophenolindophenol oxidoreductase, dihydrolipoamide dehydrogenase, and dihydrolipoamide acetyltransferase of the Pelobacter carbinolicus acetoin dehydrogenase enzyme system (1991), J. Bacteriol., 173, 757-767.
[Niu 1988] Niu, X.D.; Browning, K.S.; Behal, R.H.; Reed, L.J. Cloning and nucleotide sequence of the gene for dihydrolipoamide acetyltransferase from Saccharomyces cerevisiae (1988), Proc. Natl. Acad. Sci. USA, 85, 7546-7550.
[Lowe 1985] Lowe, P.N.; Hodgson, J.A.; Perham, R.N. Limited proteolysis of the pyruvate dehydrogenase multienzyme complex of Bacillus subtilis (1985), Biochem. J., 225, 249-253.
[Luderitz 1977] Luderitz, R.; Klemme, J.H. Isolation and characterization of a membrane-bound pyruvate dehydrogenase complex from the phototropic bacterium Rhodopseudomonas capsulata (1977), Z. Naturforsch. C, 32c, 351-361.
[Ala' Aldeen 1996] Ala' Aldeen, D.A.A.; Westphal, A.H.; De Kok, A.; Weston, V.; Atta, M.S.; Baldwin, T.J.; Bartley, J.; Borriello, S.P. Cloning, sequencing, characterization and implications for vaccine design of the novel dihydrolipoyl acetyltransferase of Neisseria meningitidis (1996), J. Med. Microbiol., 45, 419-432.
[Millar 1999] Millar, A.H.; Leaver, C.J.; Hill, S.A. Characterization of the dihydrolipoamide acetyltransferase of the mitochondrial pyruvate dehydrogenase complex from potato and comparisons with similar enzymes in diverse plant species (1999), Eur. J. Biochem., 264, 973-981.
[Thelen 1999] Thelen, J.J.; Muszynski, M.G.; David, N.R.; Luethy, M.H.; Elthon, T.E.; Miernyk, J.A.; Randall, D.D. The dihydrolipoamide S-acetyltransferase subunit of the mitochondrial pyruvate dehydrogenase complex from maize contains a single lipoyl domain (1999), J. Biol. Chem., 274, 21769-21775.
[Wang 2002] Wang, L.; Kaneko, S.; Kagaya, M.; Ohno, H.; Honda, M.; Kobayashi, K. Molecular cloning, and characterization and expression of dihydrolipoamide acetyltransferase component of murine pyruvate dehydrogenase complex in bile duct cancer cells (2002), J. Gastroenterol., 37, 449-454.
[Matic 2003] Matic, J.N.; Wilton, J.L.; Towers, R.J.; Scarman, A.L.; Minion, F.C.; Walker, M.J.; Djordjevic, S.P. The pyruvate dehydrogenase complex of Mycoplasma hyopneumoniae contains a novel lipoyl domain arrangement (2003), Gene, 319, 99-106.
[Easlon 2007] Easlon, E.; Tsang, F.; Dilova, I.; Wang, C.; Lu, S.P.; Skinner, C.; Lin, S.J. The dihydrolipoamide acetyltransferase is a novel metabolic longevity factor and is required for calorie restriction-mediated life span extension (2007), J. Biol. Chem., 282, 6161-6171.
[Subashchandrabose 2017] Subashchandrabose, S.; Logeshwaran, P.; Venkateswarlu, K.; Naidu, R.; Megharaj, M. Pyrene degradation by Chlorella sp. MM3 in liquid medium and soil slurry Possible role of dihydrolipoamide acetyltransferase in pyrene biodegradation (2017), Algal Res., 23, 223-232 .